Pathway figure: A schematic depicting the Warburg effect in cancer cells
Paper: Co-Operation between Aneuploidy and Metabolic Changes in Driving Tumorigenesis. David L. Newman, et al. Int J Mol Sci. 2019 Sep;20(18):4611. PMC6770258, F1
Text mining of the figure suggests these Homo sapiens genes: IDH2, SDHB, HIF1A

Caption: A schematic depicting the Warburg effect in cancer cells. The diagram illustrates the distinct aspects of the Warburg effect in cancer cells, containing glycolysis, pentose pyruvate pathway, lactate fermentation, glutamine metabolism, reactive oxygen species (ROS) generation, Tri-Carboxylic Acid (TCA) cycle, intermediates from the TCA cycle to synthesize lipids, and use of mutations in the TCA cycle (highlighted red) to synthesize oncometabolites. Important metabolic pathways are highlighted in yellow and important enzyme-regulating steps in glycolysis are highlighted in purple. Red lines with blunt ends indicate an inhibitory mode of action.
